AMP biosynthesis via de novo pathway in Oryza sativa subsp. indica (Rice)

Class: Purine metabolism

Sub-pathway: AMP from IMP
Step 1 of 2: Adenylosuccinate synthetase, chloroplastic, gene PURA, UniProt A2XD35, EC 6.3.4.4
  IMP + L-aspartate + GTP = N(6)-(1,2-dicarboxyethyl)-AMP + GDP + phosphate + 2 H(+) [RHEA:15753]
  Cofactors: Mg(2+)
  Location: Plastid, chloroplast
  Function: Plays an important role in the de novo pathway and in the salvage pathway of purine nucleotide biosynthesis. Catalyzes the first committed step in the biosynthesis of AMP from IMP (By similarity).
  Evidence for the pathway: by sequence model
